EC 1.3.8.9: very-long-chain acyl-CoA dehydrogenase

Class: Oxidoreductases (EC 1.-.-.-) > Acting on the CH-CH group of donors (EC 1.3.-.-) > With a flavin as acceptor (EC 1.3.8.-)
Reaction catalysed:
- a very-long-chain 2,3-saturated fatty acyl-CoA + oxidized [electron-transfer flavoprotein] + H(+) = a very-long-chain (2E)-enoyl-CoA + reduced [electron-transfer flavoprotein]
Rhea reactions: a very-long-chain 2,3-saturated fatty acyl-CoA + oxidized [electron-transfer flavoprotein] + H(+) = a very-long-chain (2E)-enoyl-CoA + reduced [electron-transfer flavoprotein] (RHEA:19181)
Comments:
- One of several enzymes that catalyze the first step in fatty acids beta-oxidation.
- The enzyme is most active toward long-chain acyl-CoAs such as C14, C16 and C18, but is also active with very-long-chain acyl-CoAs up to 24 carbons.
- It shows no activity for substrates of less than 12 carbons.
- It's specific activity toward palmitoyl-CoA is more than 10-fold that of the long-chain acyl-CoA dehydrogenase. cf. EC 1.3.8.1, EC 1.3.8.7 and EC 1.3.8.8.
- Formerly EC 1.3.99.3.
Cofactors recorded on its proteins: FAD (5)
Pathways recorded on its proteins:
- Lipid metabolism; mitochondrial fatty acid beta-oxidation (5)

Swiss-Prot proteins (5 in 5 organisms):
- Bos taurus (Bovine): ACADVL (P48818)
- Homo sapiens (Human): ACADVL (P49748)
- Macaca fascicularis (Crab-eating macaque) (Cynomolgus monkey): ACADVL (Q8HXY7)
- Mus musculus (Mouse): Acadvl (P50544)
- Rattus norvegicus (Rat): Acadvl (P45953)
